MNXR206236: reaction in the MetaNetX namespace

Reaction: 1-Eicosatrienoylglycerophosphocholine (Delta 11, 14, 17) [side 1] = 1-Eicosatrienoylglycerophosphocholine (Delta 11, 14, 17) [side 2]
Mass and charge balanced. Transport between compartments.
Compounds:
- 1-Eicosatrienoylglycerophosphocholine (Delta 11, 14, 17) (MNXM1560703; vmhM:pcholet_hs), C28H53NO7P, charge 1, SMILES CCC=CCC=CCC=CCCCCCCCCCC(=O)OCC(O)COP(=O)(O)OCC[N+](C)(C)C

The same reaction in each source database:
- VMH PCHOLET_HSt1e: 1-Eicosatrienoylglycerophosphocholine (Delta 11, 14, 17) [extracellular] => 1-Eicosatrienoylglycerophosphocholine (Delta 11, 14, 17) [cytosol]
